enabled by HRQ1 Scer
GO-CAM causal activity model. Organism: Saccharomyces cerevisiae S288C.

Activities:
1. activity of HRQ1 [direct assay: PMID 32371399]
   is causally upstream of or within interstrand cross-link repair [direct assay: PMID 32371399]

2. activity of HRQ1 [direct assay: PMID 32371399]
   is causally upstream of or within step 3 (obsolete positive regulation of nuclease activity) [direct assay: PMID 32371399]

3. obsolete positive regulation of nuclease activity
   input: PSO2 [PMID 32371399]

4. activity of HRQ1 [mutant phenotype: PMID 32371399]
   is causally upstream of or within step 5 (obsolete positive regulation of nuclease activity) [mutant phenotype: PMID 32371399]

5. obsolete positive regulation of nuclease activity
   input: PSO2 [PMID 32371399]

Gene products: HRQ1, PSO2